An enzyme

Reaction
* S-adenosyl-L-methionine + 5,8,13,13a-tetrahydrocolumbamine = S-adenosyl-L-homocysteine + tetrahydropalmatine

Reactions in KEGG
* S-Adenosyl-L-methionine + Isocorypalmine <=> S-Adenosyl-L-homocysteine + Tetrahydropalmatine (R04077)

Substrates
* S-adenosyl-L-methionine; 5,8,13,13a-tetrahydrocolumbamine

Products
* S-adenosyl-L-homocysteine; tetrahydropalmatine

Pathways
* Isoquinoline alkaloid biosynthesis (map00950)
* Biosynthesis of secondary metabolites (map01110)

The enzyme described above: tetrahydrocolumbamine 2-O-methyltransferase
EC 2.1.1.89
Class: Transferases > Transferring one-carbon groups > Methyltransferases
Systematic name: S-adenosyl-L-methionine:5,8,13,13a-tetrahydrocolumbamine 2-O-methyltransferase
Also called: tetrahydrocolumbamine methyltransferase

Comment
* Involved in the biosynthesis of the berberine alkaloids.

History
* EC 2.1.1.89 created 1989

References
* Beecher et al. Enzymatic study of the late stages of protoberberine alkaloid biosynthesis. Tetrahedron Lett 25:4595-4598 (1984)
